Automatic matches of the figure's words to Homo sapiens gene names (unchecked): SH3PXD2A, PRSS27, QRSL1, GATA1, GATA2, GATA3, GATA4, GATA5, GATA6, BPIFA4P, LONP1, ILK, PTK2, AKT1, AKT2, AKT3, PIK3CA, PIK3CB, PIK3CD, PIK3CG, PIK3R3, PIK3R4, PIK3R5, PIK3R6, PIK3R1, PIK3R2

Caption: Schematic summarizing the preparation of Ga-TA MPN-modified fish swim bladder (GaPP@FSB) for enhancing tendon–bone healing. This patch-like scaffold is designed for the repair of RCTs, with one end anchored to the tendon stump and the other end secured to the humeral head, thereby facilitating tendon-bone healing. Specifically, TA can crosslink and toughen FSB while chelating gallium ions, forming Ga-TA MPNs on the FSB. Ga-TA MPNs are capable of responding to acidic and ROS microenvironments by releasing Ga ions, which in turn promotes the regeneration of the transitional tissue at the tendon-bone interface. GaPP@FSB also emulates the ECM, thereby activating the α5β1/Akt/PI3K pathway to induce tenogenic differentiation. Additionally, GaPP@FSB exhibits remarkable anti-inflammatory, antiapoptotic and antibacterial activities
Paper: Natural fish swim bladder-derived MPN-nanofibrous biomimetic system exhibit ECM-responsive signal regulation and promote robust tendon–bone healing. Lei Shi, et al. J Nanobiotechnology. 2025;23(NA). PMC12228245, F1
Pathway figure: Schematic summarizing the preparation of Ga-TA MPN-modified fish swim bladder (GaPP@FSB) for enhancing tendon–bone healing
